Pathway figure: Bridging the Gap in Understanding Bone Metastasis: A Multifaceted Perspective
Paper: Bridging the Gap in Understanding Bone Metastasis: A Multifaceted Perspective. Basant Elaasser, et al. Int J Mol Sci. 2024 Mar;25(5). PMC10932255, F1
Automatic matches of the figure's words to Homo sapiens gene names (unchecked): IGF1, TGFB1, TGFB2, TGFB3, PDGFA, PDGFB, PDGFC, PDGFD, PTHLH, IL6, BMP1, BMP2, BMP3, BMP4, BMP5, BMP6, BMP7, BMP8A, BMP8B, BMP10, BMP15, GDF1, GDF2, GDF3, GDF5, GDF6, GDF7, FGF1, FGF2, FGF3, FGF4, FGF5, FGF6, FGF7, FGF8, FGF9, FGF10, FGF11, FGF12, FGF13, FGF14, FGF16, FGF17, FGF18, FGF19, FGF20, FGF21, FGF22, FGF23, ANGPT1, ANGPT2, ANGPT4, AREG, BDNF, CSF1, EFNA1, EFNA2, EFNA3, EFNA4, EFNA5, EGF, EREG, FLT3LG, HGF, IGF2, INS, KITLG, NGF, NTF3, NTF4, PGF, TGFA, VEGFA, VEGFB, VEGFC, VEGFD, EDN1, DKK1, TNFSF11, TNFRSF11A

Caption: Comparative schematic representation of osteolytic and osteoblastic bone metastasis mechanisms: This figure illustrates the contrasting pathways and cellular interactions involved in osteolytic (left panel) and osteoblastic (right panel) bone metastasis. The osteolytic pathway is characterized by the destruction of bone tissue, primarily mediated by the activation of osteoclasts. Metastatic cells release tumor-derived growth factors, which stimulate the production of parathyroid hormone-related peptide (PTHrP) and interleukin-6 (IL-6). These factors promote the RANK-RANKL pathway, enhancing osteoclast maturation and activity, and leading to increased bone resorption. Bone-derived growth factors such as insulin-like growth factor 1 (IGF-1), transforming growth factor-beta (TGFβ), platelet-derived growth factors (PDGFs), bone morphogenetic proteins (BMPs), and fibroblast growth factors (FGFs) are released during bone matrix degradation, and they further stimulate tumor growth in a feedback loop. The osteoblastic pathway involves the formation of new bone tissue, which is typically dense and abnormal. Tumor-derived growth factors in this context stimulate osteoblasts directly and also induce the release of endothelin-1 (ET-1) and the inhibition of the Wnt signaling pathway antagonist, dickkopf-1 (DKK-1). This results in enhanced osteoblast activity and pathological bone formation. The figure also denotes the inhibitory effect of osteoprotegerin (OPG) on RANKL, which is not prominent in the osteoblastic pathway
